HrcA regulon
Brevibacterium linens BL2, RegPrecise 3

Biological process: Heat shock response
Effector: Heat shock
Regulator family: HrcA
Regulator locus tag: BlinB01000188
Regulog: HrcA - Micrococcineae
Regulator type: Transcription factor
Regulation mode: repressor
Size: 3 genes in 2 operons
Method: comparative genomics reconstruction; positions are relative to the first gene's start codon

Regulated operons:
- groS-groL. Sites: TTGGCACTCGAGTTGACCGAGTGCTAA at -182 (score 6.6); TTAGCACTAGCACTCAGTGAGTGCCAG at -137 (score 6.1). Genes: groS (BlinB01001687): Heat shock protein 60 family co-chaperone GroES; groL (BlinB01001686): Heat shock protein 60 family chaperone GroEL.
- groL2. Site: TTTGCACTCGCATGGGGAGAGTGCTAA at -184 (score 6.8). Genes: groL2 (BlinB01000562): Heat shock protein 60 family chaperone GroEL.
